RHEA:82247: L-quinate + (E)-caffeoyl-CoA = chlorogenate + CoA

Left side:
- L-quinate [(−)-quinate]: CHEBI:29751; formula C7H11O6, charge -1; SMILES O=C([O-])[C@]1(O)C[C@@H](O)[C@@H](O)[C@H](O)C1
- (E)-caffeoyl-CoA [trans-caffeoyl-CoA(4−)]: CHEBI:87136; formula C30H38N7O19P3S, charge -4; SMILES CC(C)(COP(=O)([O-])OP(=O)([O-])OC[C@H]1O[C@@H](n2cnc3c(N)ncnc32)[C@H](O)[C@@H]1OP(=O)([O-])[O-])[C@@H](O)C(=O)NCCC(=O)NCCSC(=O)/C=C/c1ccc(O)c(O)c1
Right side:
- chlorogenate: CHEBI:57644; formula C16H17O9, charge -1; SMILES O=C(/C=C/c1ccc(O)c(O)c1)O[C@@H]1C[C@](O)(C(=O)[O-])C[C@@H](O)[C@H]1O
- CoA [coenzyme A(4−)]: CHEBI:57287; formula C21H32N7O16P3S, charge -4; SMILES CC(C)(COP(=O)([O-])OP(=O)([O-])OC[C@H]1O[C@@H](n2cnc3c(N)ncnc32)[C@H](O)[C@@H]1OP(=O)([O-])[O-])[C@@H](O)C(=O)NCCC(=O)NCCS
Reaction SMILES (left to right): O=C([O-])[C@]1(O)C[C@@H](O)[C@@H](O)[C@H](O)C1.CC(C)(COP(=O)([O-])OP(=O)([O-])OC[C@H]1O[C@@H](N2C=NC3=C2N=CN=C3N)[C@H](O)[C@@H]1OP(=O)([O-])[O-])[C@@H](O)C(=O)NCCC(=O)NCCSC(=O)/C=C/C1=CC(O)=C(O)C=C1>>O=C(/C=C/C1=CC(O)=C(O)C=C1)O[C@@H]1C[C@](O)(C(=O)[O-])C[C@@H](O)[C@H]1O.CC(C)(COP(=O)([O-])OP(=O)([O-])OC[C@H]1O[C@@H](N2C=NC3=C2N=CN=C3N)[C@H](O)[C@@H]1OP(=O)([O-])[O-])[C@@H](O)C(=O)NCCC(=O)NCCS
Status: approved, chemically balanced.
Cross-references: KEGG R01945; MetaCyc RXN-2622

Enzymes curated in Swiss-Prot (2 proteins, 2 organisms):
- Nicotiana tabacum (Common tobacco): HQT, Hydroxycinnamoyl CoA quinate transferase (Q70G33; physiological direction left-to-right; experimental; PMID:15107863)
- Solanum lycopersicum (Tomato) (Lycopersicon esculentum): HQT, Hydroxycinnamoyl CoA quinate transferase (K4CB47; physiological direction left-to-right; experimental; PMID:15107863, PMID:25301886)

Literature: PMID:4851874, PMID:25301886
